Ligand: Col9a1
Organism: Mus musculus
Protein name: Collagen alpha-1(IX) chain

Receptors in cell-cell communication lists:
Mag (Myelin-associated glycoprotein): listed by Baccin 2020, CellTalkDB, LIANA mouse consensus, Skelly 2018; secreted ligand; curators' verdict: correct; PMID 2446864
Cd44 (CD44 antigen): listed by CellChatDB v2, LIANA mouse consensus; COLLAGEN signalling; ecm-receptor; KEGG: mmu04512
Gp6 (Platelet glycoprotein VI): listed by CellChatDB v2, LIANA mouse consensus; COLLAGEN signalling; ecm-receptor; KEGG: mmu04512
Itga1+Itgb1: listed by CellChatDB v2, LIANA mouse consensus; COLLAGEN signalling; ecm-receptor; KEGG: mmu04512
Itga10+Itgb1: listed by CellChatDB v2, LIANA mouse consensus; COLLAGEN signalling; ecm-receptor; KEGG: mmu04512
Itga11+Itgb1: listed by CellChatDB v2, LIANA mouse consensus; COLLAGEN signalling; ecm-receptor; KEGG: mmu04512
Itga2+Itgb1: listed by CellChatDB v2, LIANA mouse consensus; COLLAGEN signalling; ecm-receptor; KEGG: mmu04512
Itga3+Itgb1: listed by CellChatDB v2, LIANA mouse consensus; COLLAGEN signalling; ecm-receptor; KEGG: mmu04512
Itga9+Itgb1: listed by CellChatDB v2, LIANA mouse consensus; COLLAGEN signalling; ecm-receptor; KEGG: mmu04512
Itgav+Itgb8: listed by CellChatDB v2, LIANA mouse consensus; COLLAGEN signalling; ecm-receptor; KEGG: mmu04512
Sdc1 (Syndecan-1): listed by CellChatDB v2, LIANA mouse consensus; COLLAGEN signalling; ecm-receptor; KEGG: mmu04512
Mtag2: listed by Cain 2020
Sdc4 (Syndecan-4): listed by CellChatDB v2; COLLAGEN signalling; ecm-receptor; KEGG: mmu04512